Reaction: dUMP (MNXM234) [side 1] = dUMP (MNXM234) [side 2]
Mass and charge balanced. Transport between compartments.
Compounds:
- dUMP (MNXM234; chebi:246422), C9H11N2O8P, charge -2, SMILES O=C1C=CN([C@H]2C[C@H](O)[C@@H](COP(=O)([O-])[O-])O2)C(=O)N1

The same reaction in each source database:
- BiGG: DUMP C9H11N2O8P [periplasm] = DUMP C9H11N2O8P [extracellular]
- BiGG: DUMP C9H11N2O8P [nucleus] = DUMP C9H11N2O8P [cytosol]
- BiGG: DUMP C9H11N2O8P [model boundary] = DUMP C9H11N2O8P [extracellular]
- BiGG: DUMP C9H11N2O8P [cytosol] = DUMP C9H11N2O8P [mitochondrion]
- ModelSEED: dUMP [inside] = dUMP [outside]
- ModelSEED: dUMP [outside] = dUMP [inside]
- VMH: dUMP [cytosol] => dUMP [nucleus]
- VMH: dUMP [mitochondrion] => dUMP [cytosol]

Names: DUMP transport via diffusion (extracellular to periplasm); DUMP nuclear transport; DUMP exchange; Transport reaction; dUMP transport via diffusion (extracellular to periplasm); DUMPtex; dUMP transport; dUMP transport via diffusion; dUMP nuclear transport; DUMPtn; TRANS-RXNAVI-26378.ce.brachyexp.DUMP_DUMP

Source identifiers: BiGG DUMPtex, BiGG DUMPtn, BiGG EX_dump_e, BiGG r0818, ModelSEED rxn08375, ModelSEED rxn09816, ModelSEED rxn29333, VMH DUMPtn, VMH r0818
MetaNetX MNXR97813
